Organism: Homo sapiens

Subunits
Growth factor receptor-bound protein 2 (GRB2, UniProt P62993). Isoform GRB3-3 does not bind to phosphorylated epidermal growth factor receptor (EGFR) but inhibits EGF-induced transactivation of a RAS-responsive element. Isoform GRB3-3 acts as a dominant negative protein over GRB2 and by suppressing proliferative signals, may trigger active programmed cell death
Linker for activation of T-cells family member 1 (LAT, UniProt O43561). Required for TCR (T-cell antigen receptor)- and pre-TCR- mediated signaling, both in mature T-cells and during their development. Involved in FCGR3 (low affinity immunoglobulin gamma Fc region receptor III)-mediated signaling in natural killer cells and FCER1 (high affinity immunoglobulin epsilon receptor)-mediated signaling in mast cells. Couples activation of these receptors and their associated kinases with distal intracellular events such as mobilization of intracellular calcium stores, PKC activation, MAPK activation or cytoskeletal reorganization through the recruitment of PLCG1, GRB2, GRAP2, and other signaling molecules
Phosphatidylinositol 3-kinase regulatory subunit alpha (PIK3R1, UniProt P27986). Binds to activated (phosphorylated) protein-Tyr kinases, through its SH2 domain, and acts as an adapter, mediating the association of the p110 catalytic unit to the plasma membrane. Necessary for the insulin-stimulated increase in glucose uptake and glycogen synthesis in insulin-sensitive tissues
1-phosphatidylinositol 4,5-bisphosphate phosphodiesterase gamma-1 (PLCG1, UniProt P19174), EC 3.1.4.11. Mediates the production of the second messenger molecules diacylglycerol (DAG) and inositol 1,4,5-trisphosphate (IP3). Plays an important role in the regulation of intracellular signaling cascades. Becomes activated in response to ligand-mediated activation of receptor-type tyrosine kinases, such as PDGFRA, PDGFRB, FGFR1, FGFR2, FGFR3 and FGFR4. Plays a role in actin reorganization and cell migration.
Son of sevenless homolog 1 (SOS1, UniProt Q07889). Promotes the exchange of Ras-bound GDP by GTP

Enzyme or complex: LAT-PLC-gamma-1-p85-GRB2-SOS signaling complex, C305 activated